A Schematic presentation of potential free-energy change profile of aerobic glycolysis (A) and of anaerobic glycolysis (B)
Glycolysis Paradigm Shift Dictates a Reevaluation of Glucose and Oxygen Metabolic Rates of Activated Neural Tissue. Avital Schurr. Front Neurosci. 2018;12:700. PMC6192285, F2

A Schematic presentation of potential free-energy change profile of aerobic glycolysis (A) and of anaerobic glycolysis (B). The potential free-energy change of pyruvate conversion to lactate dictates that this reaction should proceed regardless of the oxygenation conditions (C). The conversion of pyruvate to lactate also assures the continuous supply of NAD+, an essential component for the cyclical nature of the glycolytic pathway.
